One subsystem of OptFlux repository model iAK692, a genome-scale metabolic model of an organism that the file does not name: 2 reactions.

- Mg2+ [cytosol] <=> Mg2+ [extra_organism]. Magnesium (Mg+2) transport via diffusion (extracellular to periplasm), no gene assigned.
Boundary reactions, extra_organism, both ways: Mg2+.

Subsystem: Mg exchange